rotigotine
Macaca fascicularis, Comparative Toxicogenomics Database, MeSH C047508

Rotigotine results in decreased expression of protein:
- PRL (PMID 23165154)
